1-deoxy-D-xylulose 5-phosphate biosynthesis in Nocardia farcinica (strain IFM 10152)

Class: Metabolic intermediate biosynthesis

Sub-pathway: 1-deoxy-D-xylulose 5-phosphate from D-glyceraldehyde 3-phosphate and pyruvate
Step 1 of 1: 1-deoxy-D-xylulose-5-phosphate synthase, gene dxs (NFA_37410), UniProt Q5YTA2, EC 2.2.1.7
  D-glyceraldehyde 3-phosphate + pyruvate + H(+) = 1-deoxy-D-xylulose 5-phosphate + CO2 [RHEA:12605]
  Cofactors: Mg(2+), thiamine diphosphate
  Evidence for the pathway: by sequence model
